Regulon: HypR regulon
Organism: Alteromonadales bacterium TW-7
Source: RegPrecise 3
Regulator type: Transcription factor
Regulation mode: activator (repressor)
Size: 8 genes in 6 operons
Method: comparative genomics reconstruction; positions are relative to the first gene's start codon
Biological process: Proline and 4-hydrohyproline utilization
Effector: Proline; 4-hydroxyproline
Regulator family: GntR/Others
Regulator locus tag: ATW7_13103
Regulog: HypR - Alteromonadales

Regulated operons:
Operon hypD
  Site: ACTGTATACAAT at -45 (score 4.7)
  hypD (ATW7_13098): 1-pyrroline-4-hydroxy-2-carboxylate deaminase (EC 3.5.4.22) # predicted
Operon hypR
  Site: AATGTATGCTAA at -33 (score 3.9)
  hypR (ATW7_13103): Predicted regulator for proline and hydrohyproline utilization, GntR family
Operon hypE-hypH
  Site: ATTGTATACAAT at -276 (score 5.3)
  hypE (ATW7_13113): Proline racemase /4-hydroxyproline epimerase (EC 5.1.1.8)
  hypH (ATW7_13108): Ketoglutarate semialdehyde dehydrogenase (EC 1.2.1.26) # hydroxy-L-proline-inducible
Operon omp, COG1629 (CirA)
  Site: ATTGTATACAAT at -86 (score 5.3)
  omp, COG1629 (CirA) (ATW7_13093): TonB-dependent receptor, collagen-binding surface protein
Operon ATW7_13133
  Site: ATTGTATACAAT at -36 (score 5.3)
  ATW7_13133: hypothetical protein
Operon hypO-prdP
  Site: ATTGTATACAAT at -211 (score 5.3)
  hypO (ATW7_13123): D-amino acid dehydrogenase (EC 1.4.99.1) family protein in hydroxy-L-proline catabolic cluster
  prdP (ATW7_13128): Proline dipeptidase
